Reaction: retinal + apo-8',15'-apo-Carotenedial = 8'-apo-beta-carotenol + O2
Not balanced or not checked.
Compounds:
- retinal (MNXM1105989; chebi:15035), C20H28O, charge 0, SMILES CC(C=CC=C(C)C=CC1=C(C)CCCC1(C)C)=CC=O
- apo-8',15'-apo-Carotenedial (MNXM163753; sabiorkM:28480)
- 8'-apo-beta-carotenol (MNXM735241; chebi:18092), C30H42O, charge 0, SMILES CC1=C(/C=C/C(C)=C/C=C/C(C)=C/C=C/C=C(C)/C=C/C=C(\C)CO)C(C)(C)CCC1
- O2 (MNXM735438; chebi:15379), O2, charge 0, SMILES O=O

The same reaction in each source database:
- SABIO-RK: O2 + 8'-apo-beta-Carotenol = all-trans-Retinal + apo-8',15'-apo-Carotenedial

Names: all-trans-8'-apo-beta-carotenal 15,15'-oxygenase
EC numbers: 1.13.11.75 (all-trans-8'-apo-beta-carotenal 15,15'-oxygenase)
Source identifiers: SABIO-RK 13173
MetaNetX MNXR131811
